Inhibition, Aromatase leads to Increased, Differentiation to Testis
Key event relationship 2167, AOP-Wiki
Upstream event: Inhibition, Aromatase
Downstream event: Increased, Differentiation to Testis

Taxa (evidence): zebrafish (high), Oreochromis niloticus (high), red-eared slider (low), African clawed frog (low), Gallus gallus (low)
Life stages: Development (high)
Sex: Unspecific (high)

Part of:
- Aromatase inhibition leads to male-biased sex ratio via impacts on gonad differentiation (AOP 346)

Description:
Prior to sex determination, many vertebrates have a bipotential gonad that can develop into testis or ovary depending on genetic makeup (genetic sex determination), environmental conditions during development (environmental sex determination) or a combination of both (Trukhina et al. 2013).
A key variable influencing gonad differentiation is the production of sex steroids such as 17ß-estradiol (E2) and testosterone (T). In many vertebrates, including a variety of fish species, the "default" gonadal sex is male, with the presence of E2 (or perhaps the relative relationship between E2 and T production/levels) controlling the alternative path to development of ovaries (Angelopoulou et al. 2012).
Cytochrome P450 aromatase (CYP191a) is the enzyme responsible for the conversion of T to E2 in gonadal tissues of vertebrates (Miller 1988; Simpson et al. 1994). Consequently, inhibition of CYP191a expression/activity during gonadal differentiation can lead to an increased occurrence of testis.

Weight of evidence:
See below.

Biological plausibility:
Plausibility is high. CYP19a1 aromatase is rate-limiting for the synthesis of E2 in vertebrates (Simpson et al. 1994; Payne et al. 2004), so inhibition of the enzyme reduces E2 levels. Gonadal differentiation of many non-mammalian vertebrates, including a number of fish species, is dependent upon signaling associated with the sex steroids T and E2 (Guiguen et al. 2010; Nakamura 2010). In many of these species there exists a bipotential gonad during early development that, based on steroidal signaling, can differentiate into either testis of ovary. When the "default" differentiation pathway is to testis, as is often the case (Angelopoulou et al. 2012), decreases in E2 plausibly favor the development of testis.

Empirical evidence:
There is empirical evidence in several species representing different vertebrate classes that aromatase inhibition leads to increased differentiation to testis.
Fish
- An established chemical inhibitor of CYP19a1, fadrozole, has been shown to cause a concentration-dependent inhibition of aromatase activity in zebrafish (Danio rerio) during gonadal differentiation resulting in a shift towards male development (Fenske et al. 2004; Luzio et al. 2015; Luzio et al. 2016; Muth-Köhne et al. 2016; Luzio et al. 2016)
- Generation of cyp19a1a (brain form of aromatase) and cyp19a1b (gondadal form of aromatase) gene mutant lines and a cyp19a1a;cyp19a1b double knockout line in zebrafish using transcription activator like effector nucleases (TALENs) has shown that cyp19a1a mutants and cyp19a1a;cyp19a1b double mutants result in all male gonadal phenotypes (Lau et al. 2016; Yin et al. 2017) . This was characterized by a high number of apoptotic cells and stromal cells by 29 days post fertilization (dpf) and by 40 dpf a typical testicular structure had appeared showing cystic spermatogeic cells.
- Nile tilapia (Oreochromis niloticus) treated with the aromatase inhibitor exemestane during sexual differentiation (from 9 through 35 dph) all had well developed testes by 120 dph (Ruksana et al., 2010)
- Additional studies with the Nile tilapia have shown that aromatase repression in the gonad is required to favor sexual differentiation to testis (Kwon et al., 2000; D’Cotta et al., 2001; Kwon et al. 2001)
Birds
- Studies with chicken (Gallus g. domesticus) embryos with the aromatase inhibitor letrozole on the first day of embryonic development has shown that the gonad of genetic females had poorly developed seminiferous tubules suggesting that they had undergone testicular sexual differentiation (Trukhina et al. 2016).
- Gonads of genetic female chickens treated at embryonic day 3.5 with the aromatase inhibitor Fadrozole were masculinized by the embryonic day 9.5 (Bannister et al., 2011).
Reptiles
- Administration of aromatase inhibitors CGS16949A and CGS20267 to red-eared slider turtle (Trachemys scripta) eggs incubated at female producing temperatures resulted in all male offspring (Crews and Bergeron 1994).
Amphibians
- In vitro exposure of Xenopus laevis (African clawed frog) gonads treated with the aromatase inhibitor CGS 16949A resulted in histological characteristics indicative of a male phenotype (Miyata and Kubo 2000).

Uncertainties and inconsistencies:
Due to substantial taxonomic variation in the role that steroid signaling plays in gonadal differentiation, the range of species that this key event relationship applies to is uncertain

Known modulating factors:
There are almost certainly many factors that could modulate this KER, but a systematic description of these is not currently possible.

Quantitative understanding:
There are too few data to develop a quatitative understanding of the linkage between aromatase inhibition and increased differentiation to testis.

Response-response relationship:
Not applicable.

Time scale:
The timeframe for differentiation of the bipotential gonad is species-dependent occurring, for example, over the course of days to weeks in most fishes. However, this period of time could be substantially longer in long-lived species.

Feedback loops:
None known.

Taxonomic applicability:
Life Stage
The life stage applicable to this KER is developing embryos and juveniles during the gonadal differentiation. This KER is not applicable to sexually differentiated adults.
Sex
Because this KER occurs during differentiation, the relationship is relevant to animals with an undetermined (non-specific) sex.
Taxonomic Applicability
Sequencing studies studies with mammalian, amphibian, reptile, bird, and fish species have shown that aromatase is well conserved among all vertebrates (Wilson et al. 2005; LaLone et al. 2018).
However, it is difficult to predict the biological domain of applicability of this KER based on phylogenetic characteristics. There is considerable within class variability, for example, among both fish and reptile species as to the role of aromatase expression and estrogen signaling in determining gonadal sex (Angelopoulou et al. 2012; Sarre et al. 2004). Thus susceptibility and relative sensitivities may vary considerably among species.

References:
Angelopoulou, R., Lavranos, G., & Manolakou, P. (2012). Sex determination strategies in 2012: towards a common regulatory model?. Reproductive biology and endocrinology : RB&E, 10, 13. https://doi.org/10.1186/1477-7827-10-13
Bannister, S. C., Smith, C. A., Roeszler, K. N., Doran, T. J., Sinclair, A. H., & Tizard, M. L. (2011). Manipulation of estrogen synthesis alters MIR202* expression in embryonic chicken gonads. Biology of reproduction, 85(1), 22–30. https://doi.org/10.1095/biolreprod.110.088476
Crews, D., & Bergeron, J. M. (1994). Role of reductase and aromatase in sex determination in the red-eared slider (Trachemys scripta), a turtle with temperature-dependent sex determination. The Journal of endocrinology, 143(2), 279–289. https://doi.org/10.1677/joe.0.1430279
D'Cotta, H., Fostier, A., Guiguen, Y., Govoroun, M., & Baroiller, J. F. (2001). Aromatase plays a key role during normal and temperature-induced sex differentiation of tilapia Oreochromis niloticus. Molecular reproduction and development, 59(3), 265–276. https://doi.org/10.1002/mrd.1031
Fenske, M. & Segner, H. (2004). Aromatase modulation alters gonadal differentiation in developing zebrafish (Danio rerio). Aquatic toxicology (Amsterdam, Netherlands). 67. 105-26. DOI 10.1016/j.aquatox.2003.10.008.
Guiguen, Y., Fostier, A., Piferrer, F., & Chang, C. F. (2010). Ovarian aromatase and estrogens: a pivotal role for gonadal sex differentiation and sex change in fish. General and comparative endocrinology, 165(3), 352–366. https://doi.org/10.1016/j.ygcen.2009.03.002
Kwon, J. Y., Haghpanah, V., Kogson-Hurtado, L. M., McAndrew, B. J., & Penman, D. J. (2000). Masculinization of genetic female nile tilapia (Oreochromis niloticus) by dietary administration of an aromatase inhibitor during sexual differentiation. The Journal of experimental zoology, 287(1), 46–53.
Kwon, J. Y., McAndrew, B. J., & Penman, D. J. (2001). Cloning of brain aromatase gene and expression of brain and ovarian aromatase genes during sexual differentiation in genetic male and female Nile tilapia Oreochromis niloticus. Molecular reproduction and development, 59(4), 359–370. https://doi.org/10.1002/mrd.1042
LaLone, C.A., D.L. Villeneuve, J.A. Doering, B.R. Blackwell, T.R. Transue, C.W. Simmons, J. Swintek, S.J. Degitz, A.J. Williams and G.T. Ankley. 2018. Evidence for cross-species extrapolation of mammalian-based high-throughput screening assay results. Environ. Sci. Technol. 52, 13960-13971.
Lau, E. S., Zhang, Z., Qin, M., & Ge, W. (2016). Knockout of Zebrafish Ovarian Aromatase Gene (cyp19a1a) by TALEN and CRISPR/Cas9 Leads to All-male Offspring Due to Failed Ovarian Differentiation. Scientific reports, 6, 37357. https://doi.org/10.1038/srep37357
Luzio, A.,Monteiro, S., Garcia Santos, S., Rocha, E., Fontainhas-Fernandes, A.,& Coimbra, A. (2015). Zebrafish sex differentiation and gonad development after exposure to 17α-ethinylestradiol, fadrozole and their binary mixture: A stereological study. Aquatic Toxicology. 166. 83-95. DOI 10.1016/j.aquatox.2015.07.015.
Luzio, A., Matos, M., Santos, D., Fontaínhas-Fernandes, A. A., Monteiro, S. M., & Coimbra, A. M. (2016). Disruption of apoptosis pathways involved in zebrafish gonad differentiation by 17α-ethinylestradiol and fadrozole exposures. Aquatic toxicology (Amsterdam, Netherlands), 177, 269–284. https://doi.org/10.1016/j.aquatox.2016.05.029
Luzio, A., Monteiro, S. M., Rocha, E., Fontaínhas-Fernandes, A. A., & Coimbra, A. M. (2016). Development and recovery of histopathological alterations in the gonads of zebrafish (Danio rerio) after single and combined exposure to endocrine disruptors (17α-ethinylestradiol and fadrozole). Aquatic toxicology (Amsterdam, Netherlands), 175, 90–105. https://doi.org/10.1016/j.aquatox.2016.03.014
Miller W. L. (1988). Molecular biology of steroid hormone synthesis. Endocrine reviews, 9(3), 295–318. https://doi.org/10.1210/edrv-9-3-295
Miyata, S., & Kubo, T. (2000). In vitro effects of estradiol and aromatase inhibitor treatment on sex differentiation in Xenopus laevis gonads. General and comparative endocrinology, 119(1), 105–110. https://doi.org/10.1006/gcen.2000.7497
Muth-Köhne, E., Westphal-Settele, K., Brückner, J., Konradi, S., Schiller, V., Schäfers, C., Teigeler, M., & Fenske, M. (2016). Linking the response of endocrine regulated genes to adverse effects on sex differentiation improves comprehension of aromatase inhibition in a Fish Sexual Development Test. Aquatic toxicology (Amsterdam, Netherlands), 176, 116–127. https://doi.org/10.1016/j.aquatox.2016.04.018
Nakamura M. (2010). The mechanism of sex determination in vertebrates-are sex steroids the key-factor?. Journal of experimental zoology. Part A, Ecological genetics and physiology, 313(7), 381–398. https://doi.org/10.1002/jez.616
Norris, D. O. Vertebrate Endocrinology, 3rd ed.; Academic Press: San Diego, CA, 1997.
Payne, A. H., & Hales, D. B. (2004). Overview of steroidogenic enzymes in the pathway from cholesterol to active steroid hormones. Endocrine reviews, 25(6), 947–970. https://doi.org/10.1210/er.2003-0030
Ruksana, S., Pandit, N. P., & Nakamura, M. (2010). Efficacy of exemestane, a new generation of aromatase inhibitor, on sex differentiation in a gonochoristic fish. Comparative biochemistry and physiology. Toxicology & pharmacology : CBP, 152(1), 69–74. https://doi.org/10.1016/j.cbpc.2010.02.014
Sarre, S. D., Georges, A., & Quinn, A. (2004). The ends of a continuum: genetic and temperature-dependent sex determination in reptiles. BioEssays : news and reviews in molecular, cellular and developmental biology, 26(6), 639–645. https://doi.org/10.1002/bies.20050
Simpson, E. R., Mahendroo, M. S., Means, G. D., Kilgore, M. W., Hinshelwood, M. M., Graham-Lorence, S., Amarneh, B., Ito, Y., Fisher, C. R., & Michael, M. D. (1994). Aromatase cytochrome P450, the enzyme responsible for estrogen biosynthesis. Endocrine reviews, 15(3), 342–355. https://doi.org/10.1210/edrv-15-3-342
Trukhina, A. V., Lukina, N. A., Wackerow-Kouzova, N. D., & Smirnov, A. F. (2013). The variety of vertebrate mechanisms of sex determination. BioMed research international, 2013, 587460. https://doi.org/10.1155/2013/587460
Trukhina, Antonina & Lukina, Natalia & Smirnov, Aleksandr. (2016). Experimental Sex Inversion of Chicken Embryos at Aromatase Inhibition, Estrogen Receptor Modulation, DNA Demethylation and Progesterone Treatment. Natural Science. 08. 451-459. 10.4236/ns.2016.811047.
Wilson, J. Y., McArthur, A. G., & Stegeman, J. J. (2005). Characterization of a cetacean aromatase (CYP19) and the phylogeny and functional conservation of vertebrate aromatase. General and comparative endocrinology, 140(1), 74–83. https://doi.org/10.1016/j.ygcen.2004.10.004
Yin, Y., Tang, H., Liu, Y., Chen, Y., Li, G., Liu, X., & Lin, H. (2017). Targeted Disruption of Aromatase Reveals Dual Functions of cyp19a1a During Sex Differentiation in Zebrafish. Endocrinology, 158(9), 3030–3041. https://doi.org/10.1210/en.2016-1865